Pathway: penicillin G biosynthesis
Organism: Streptomyces microflavus (Streptomyces lipmanii)

Class: Antibiotic biosynthesis

Sub-pathway: penicillin G from L-alpha-aminoadipate and L-cysteine and L-valine
Step 2 of 3: Isopenicillin N synthase, gene pcbC, UniProt P12438, EC 1.21.3.1
  N-[(5S)-5-amino-5-carboxypentanoyl]-L-cysteinyl-D-valine + O2 = isopenicillin N + 2 H2O [RHEA:22428]
  Cofactors: Fe cation, L-ascorbate
  Function: Removes, in the presence of oxygen, 4 hydrogen atoms from delta-L-(alpha-aminoadipyl)-L-cysteinyl-D-valine (ACV) to form the azetidinone and thiazolidine rings of isopenicillin.
